microRNA: hsa-miR-3200-3p
Species: Homo sapiens
Database: miRTarBase
Content: experimentally tested microRNA to target interactions; genes are those of the organism named

Weak evidence from CLASH, PMID 23622248 (13):
- ATP6V1E2 (ATPase H+ transporting V1 subunit E2)
- CAD (carbamoyl-phosphate synthetase 2, aspartate transcarbamylase, and dihydroorotase)
- CDC37 (cell division cycle 37, HSP90 cochaperone)
- DDB1 (damage specific DNA binding protein 1)
- EXOC4 (exocyst complex component 4)
- MCM3AP (minichromosome maintenance complex component 3 associated protein)
- NSUN4 (NOP2/Sun RNA methyltransferase 4)
- PPIA (peptidylprolyl isomerase A)
- RPL23 (ribosomal protein L23)
- RPSA (ribosomal protein SA)
- SSRP1 (structure specific recognition protein 1)
- STX2 (syntaxin 2)
- TPT1 (tumor protein, translationally-controlled 1)

Weak evidence from HITS-CLIP, PMID 19536157 (2):
- IGF2 (insulin like growth factor 2)
- NTMT1 (N-terminal Xaa-Pro-Lys N-methyltransferase 1)

Weak evidence from HITS-CLIP, PMID 23313552 (1):
TRIOBP

Weak evidence from HITS-CLIP, PMID 23824327 (7):
PDK3, OCIAD2, SKAP2, GALNT2, CD55, GINS2, EIF4G3

Weak evidence from PAR-CLIP, HITS-CLIP, PMID 21572407 (1):
ARHGAP12

Weak evidence from PAR-CLIP, PMID 20371350 (3):
- GPR20 (G protein-coupled receptor 20)
- SURF4 (surfeit 4)
- PSAT1 (phosphoserine aminotransferase 1)

Weak evidence from PAR-CLIP, PMID 21572407 (2):
MAPK6, PURA

Weak evidence from PAR-CLIP, PMID 22100165 (2):
GRAMD2B, ZNF562

Weak evidence from PAR-CLIP, PMID 22291592 (1):
DCAF8

Weak evidence from PAR-CLIP, PMID 23592263 (1):
ZNF845

Weak evidence from PAR-CLIP, PMID 24398324 (1):
PABPC3
